3-[[1,3-dihydroxy-2-(hydroxymethyl)propan-2-yl]amino]propane-1-sulfonic acid (cpd30693) in ModelSEED biochemistry

formula C7H17NO6S, charge 0, mass 243.0

Synonyms: TAPS

Formed in:
- 3-[[1,3-dihydroxy-2-(hydroxymethyl)propan-2-yl]amino]propane-1-sulfonic acid [inside] <=> 3-[[1,3-dihydroxy-2-(hydroxymethyl)propan-2-yl]amino]propane-1-sulfonic acid [outside] (rxn39194)